Curated chemical-gene interactions, Comparative Toxicogenomics Database
Organism: Homo sapiens

Effects on cell and tissue processes:
- the compound results in decreased cellular metabolic process, in Prostate, Cell Line, Tumor (PMID 25372397)

Compound: liriodenine (MeSH C026980)
